Participants:
- 8-oxo-dATP [8-oxo-dATP(4−)]: CHEBI:172871; formula C10H12N5O13P3, charge -4; SMILES Nc1ncnc2c1[nH]c(=O)n2[C@H]1C[C@H](O)[C@@H](COP(=O)([O-])OP(=O)([O-])OP(=O)([O-])[O-])O1
- H2O [water]: CHEBI:15377; formula H2O, charge 0; SMILES O
- 8-oxo-dAMP [8-oxo-dAMP(2−)]: CHEBI:71361; formula C10H12N5O7P, charge -2; SMILES Nc1ncnc2c1[nH]c(=O)n2[C@H]1C[C@H](O)[C@@H](COP(=O)([O-])[O-])O1
- diphosphate [diphosphate(3−)]: CHEBI:33019; formula HO7P2, charge -3; SMILES O=P([O-])([O-])OP(=O)([O-])O
- H(+) [hydron]: CHEBI:15378; formula H, charge 1; SMILES [H+]
Reaction SMILES (left to right): NC1=NC=NC2=C1NC(=O)N2[C@H]1C[C@H](O)[C@@H](COP(=O)([O-])OP(=O)([O-])OP(=O)([O-])[O-])O1.[H]O[H]>>NC1=NC=NC2=C1NC(=O)N2[C@H]1C[C@H](O)[C@@H](COP(=O)([O-])[O-])O1.O=P([O-])([O-])OP(=O)([O-])O.[H+]
Status: approved, chemically balanced.

Enzymes curated in Swiss-Prot (5 proteins, 5 organisms):
- Danio rerio (Zebrafish) (Brachydanio rerio): nudt1, Oxidized purine nucleoside triphosphate hydrolase (Q7ZWC3; physiological direction left-to-right; experimental; PMID:30304478)
- Homo sapiens (Human): NUDT1, Oxidized purine nucleoside triphosphate hydrolase (P36639; physiological direction left-to-right; experimental; PMID:11139615)
- Canis lupus familiaris (Dog) (Canis familiaris): NUDT1, Oxidized purine nucleoside triphosphate hydrolase (F1P963; physiological direction left-to-right; by similarity)
- Mus musculus (Mouse): Nudt1, Oxidized purine nucleoside triphosphate hydrolase (P53368; physiological direction left-to-right; by similarity)
- Rattus norvegicus (Rat): Nudt1, Oxidized purine nucleoside triphosphate hydrolase (P53369; physiological direction left-to-right; by similarity)

Literature: PMID:11139615, PMID:10373420

These participants make up RHEA:65396: 8-oxo-dATP + H2O = 8-oxo-dAMP + diphosphate + H(+)
Cross-references: Reactome R-HSA-9731228.3
